Pathway figure: Intestinal homeostasis by microenvironment
Paper: Metabolic regulation of intestinal homeostasis: molecular and cellular mechanisms and diseases. Ruolan Zhang, et al. MedComm (2020). 2024 Nov;5(11). PMC11502721, F2
Text mining of the figure suggests these Homo sapiens genes: EGF, NRG1, RSPO1, RSPO3, TGFB1, MMP17, CTNNB1, AHR, STAT3, DGAT2

Caption: Regulation of intestinal homeostasis by microenvironment. (A) The intestinal microenvironment comprises stromal cells and gut microbiota. Stromal cells include mesenchymal and immune cells. The mesenchymal cells encompassing fibroblasts, myofibroblasts, pericytes, smooth muscle cells, and mesenchymal stem cells. Paneth cells and crypt myofibroblasts secrete wingless‐related integration site (WNT) and epidermal growth factor (EGF) ligands, which are essential for the growth and maintenance of intestinal stem cells (ISCs). Villus fibroblasts contribute to epithelial differentiation by secreting bone morphogenetic protein (BMP) ligands and the EGF family ligand neuregulin 1 (NRG1). Upon intestinal injury, fibroblasts upregulate the secretion of R‐spondin3 to promote tissue repair. MAP3K2‐regulated intestinal stromal cells (MRISC) are located at the base of colonic crypts. These cells enhance WNT signaling through the upregulation of R‐spondin1. Ptgs2 + fibroblasts secrete prostaglandin E2, which activates the Yes‐associated protein (YAP) pathway and stimulates epithelial regeneration. After radiation‐induced damage, macrophages accumulate at the injury site, releasing transforming growth factor beta 1 (TGFB1) to facilitate tissue repair. Innate lymphocyte types 3 (ILC3s) activate postinjury and secrete interleukin‐22 (IL‐22) to further support the regenerative process. Smooth muscle cells contribute to intestinal repair by secreting BMP antagonists and matrix metallopeptidase 17 (MMP17), which together enhance YAP signaling. (B) Lactobacillus reuteri produces lactic acid, which activates G‐protein‐coupled receptor 81 (GPR81) receptors on stromal cells, leading to the upregulation of Wnt2 and Wnt3a expression. This activation enhances the WNT/β‐catenin signaling pathway, thereby promoting ISC self‐renewal and organoid proliferation. Furthermore, Lactobacillus reuteri stimulates lamina propria lymphocytes to secrete IL‐22, which activates the signal transducer and activator of transcription 3 (STAT3) pathway and accelerates proliferation of intestinal epithelial cells. Additionally, Lactobacillus reuteri promotes oxytocin secretion through proinsulin signaling mechanisms. Bacteroides fragilis produces 3‐phenylpropionic acid derivatives, which contribute to the maintenance of intestinal barrier integrity by activating the aryl hydrocarbon receptor (AhR) signaling pathway. Clostridium bifermentans enhances lipid absorption by upregulating diacylglycerol O‐acyltransferase 2 (Dgat2) expression, thereby increasing oleic acid uptake and regulating lipid metabolism
